Induction, pharyngeal muscle paralysis
Key event 1019, AOP-Wiki

Level of organisation: Tissue
Organ: pharyngeal muscle
Component: process paralysis (MP:0000753), action increased
Upstream events: Increased, Inhibitory postsynaptic potential
Downstream events: Inhibition, Feeding

Part of:
- Glutamate-gated chloride channel activation leading to neurotransmission inhibition associated mortality (AOP 161, as key event)